Organism: Homo sapiens
Source: miRTarBase
Content: experimentally tested microRNA to target interactions; genes are those of the organism named

Repressed targets with strong evidence (3):
- BTRC (beta-transducin repeat containing E3 ubiquitin protein ligase): Luciferase reporter assay; PMID 26821827
- IRAK4 (interleukin 1 receptor associated kinase 4): Luciferase reporter assay; PMID 26821827
- NR2C2 (nuclear receptor subfamily 2 group C member 2): Luciferase reporter assay; PMID 26821827

Weak evidence from CLASH, PMID 23622248 (6):
ACLY VPS13D GTF2I NCBP2 GCFC2 CLIC4

Weak evidence from HITS-CLIP, PMID 19536157 (1):
TRABD2A

Weak evidence from HITS-CLIP, PMID 23313552 (3):
ATP6V1G1, PODXL, YAP1

Weak evidence from HITS-CLIP, PMID 23824327 (10):
ZNF431, MRPS15, GOLIM4, C1orf21, SIX3, RGS17, QRSL1, NFATC2, CELSR2, EFNA5

Weak evidence from PAR-CLIP, HITS-CLIP, PMID 21572407 (1):
- DBN1 (drebrin 1)

Weak evidence from PAR-CLIP, PMID 20371350 (2):
- CDC27 (cell division cycle 27)
- TFAP2A (transcription factor AP-2 alpha)

Weak evidence from PAR-CLIP, PMID 21572407 (11):
- AKAP10 (A-kinase anchoring protein 10)
- ATG2B (autophagy related 2B)
- B3GNT2 (UDP-GlcNAc:betaGal beta-1,3-N-acetylglucosaminyltransferase 2)
- ELMOD2 (ELMO domain containing 2)
- FUT4 (fucosyltransferase 4)
- HOXB3 (homeobox B3)
- MAP2K4 (mitogen-activated protein kinase kinase 4)
- MAPK6 (mitogen-activated protein kinase 6)
- RAP1A (RAP1A, member of RAS oncogene family)
- UBE2H (ubiquitin conjugating enzyme E2 H)
- ZNF460 (zinc finger protein 460)

Weak evidence from PAR-CLIP, PMID 22012620 (4):
FRS2, GYPA, IGF1, SOD2

Weak evidence from PAR-CLIP, PMID 22100165 (7):
- CDR1 (cerebellar degeneration related 1)
- GRAMD2B (GRAM domain containing 2B)
- HBS1L (HBS1 like translational GTPase)
- RCOR3 (REST corepressor 3)
- SMC3 (structural maintenance of chromosomes 3)
- TSC22D2 (TSC22 domain family member 2)
- ZNF24 (zinc finger protein 24)

Weak evidence from PAR-CLIP, PMID 23446348 (5):
COMMD3, EDEM3, EIF6, HOXC4, ONECUT2

Weak evidence from PAR-CLIP, PMID 23592263 (10):
BLCAP CALU CASP16P GNPNAT1 PCBP1 R3HDM4 SERINC3 SLITRK4 TAF1D ZBTB38

Weak evidence from PAR-CLIP, PMID 24398324 (1):
UQCRFS1

Weak evidence from PAR-CLIP, PMID 26701625 (2):
- HMGA2 (high mobility group AT-hook 2)
- TTL (tubulin tyrosine ligase)

Weak evidence from PAR-CLIP, PMID 27292025 (1):
- ARL6IP1 (ARL6 interacting reticulophagy regulator 1)

microRNA: hsa-miR-10a-3p
